Reaction: 12-methyl-tridecanoyl-ACP (MNXM1091605) [side 1] = 12-methyl-tridecanoyl-ACP (MNXM1091605) [side 2]
Mass and charge balanced. Transport between compartments.
Compounds:
- 12-methyl-tridecanoyl-ACP (MNXM1091605; biggM:12mtACP)

The same reaction in each source database:
- BiGG: 12-methyl-tridecanoyl-ACP [model boundary] = 12-methyl-tridecanoyl-ACP [extracellular]

Names: 12-methyl-tridecanoyl-ACP exchange

Source identifiers: BiGG EX_12mtACP_e
MetaNetX MNXR156289
